PLA2-BETA, phospholipase A2-beta (Arabidopsis thaliana)
=======================================================

Lipid-related gene in the LIPID MAPS Proteome Database (LMP010867). Gene ID 816488. UniProt F4ITF6, Q8GZB4.

Synonyms: F6F22.28; F6F22_28; phospholipase A2-beta; PLA2-BETA
Summary: One of four PLA2 genes in Arabidopsis. Involved in stomatal opening in response to light. Expressed in guard cells.
Similarity: Belongs to the phospholipase A2 family.
GO function: calcium ion binding (IEA); phospholipase A2 activity (IEA)
GO process: lipid catabolic process (IEA); phospholipid metabolic process (IEA)
GO component: extracellular region (IEA)
Domains: Phospholipase A2; Phospholipase A2 domain; Phospholipase A2, active site